Caption: Expressions profiles of genes and proteins involved in the heme metabolic pathway revealed in the pairwise comparisons of Haematococcus pluvialis based on transcriptomic and proteomic analyses.
Paper: Transcriptomic and Proteomic Characterizations of the Molecular Response to Blue Light and Salicylic Acid in Haematococcus pluvialis. Xiaodong Wang, et al. Mar Drugs. 2022 Jan;20(1):1. PMC8780009, F8
Pathway figure: Transcriptomic and Proteomic Characterizations of the Molecular Response to Blue Light and Salicylic Acid in Haematococcus pluvialis
